Biomass in Pseudomonas aeruginosa UCBPP-PA14
Subsystem of Pseudomonas aeruginosa UCBPP-PA14 (BioModels MODEL2106110001), a genome-scale metabolic model of Pseudomonas aeruginosa UCBPP-PA14. It holds 1 reaction.

1. P. aeruginosa PA14 biomass
   0.0001 Ubiquinol-9 + 59.81 H2O + 59.81 ATP + 0.0001 Heme + 0.56945 Putrescine + 0.0001 5-10-Methylenetetrahydrofolate + 2.5e-05 Glycogen + 0.053367 Peptidoglycan polymer (n subunits) + Protein + DNA + RNA + Lipid + 0.001 Pseudomonas aeruginosa LPS core + KDO2-lipidA → 59.81 ADP + 59.81 Phosphate + 0.69653 PPi + 59.81 H+ + Biomass  (cytosol)
   Note: *JAB 01/06/15 - updated biomass to be PA14 specific